glutathione persulfide
Homo sapiens, Comparative Toxicogenomics Database, MeSH C000611742

Interactions in context:
- TGFB1 protein results in decreased abundance of glutathione persulfide (PMID 34769192)
